carboxyaminopropylagmatine decarboxylase
KEGG ortholog K27684
Symbol: capadc
EC: 4.1.1.127

Reactions catalysed
- N1-[(S)-3-amino-3-carboxypropyl]agmatine <=> N1-(3-Aminopropyl)agmatine + CO2 (R13284)

Pathways
- Arginine and proline metabolism (map00330)
- Metabolic pathways (map01100)
- Biosynthesis of secondary metabolites (map01110)

Functional classification
- Enzymes > 4. Lyases > 4.1  Carbon-carbon lyases > 4.1.1  Carboxy-lyases > 4.1.1.127  carboxyaminopropylagmatine decarboxylase

Genes in model organisms
- Synechocystis sp. PCC 6803: napC

Cross-references
- COG: COG0019

References
- Xi H et al. A bacterial spermidine biosynthetic pathway via carboxyaminopropylagmatine. Sci Adv 9:eadj9075 (2023) PMID:37878710
